MNXR183125: reaction in the MetaNetX namespace

Reaction: GDP + III3Fuc-nLc6Cer = GDP-L-fucose + nLc6Cer
Not balanced or not checked.
Compounds:
- GDP (MNXM1103285; chebi:58189), C10H12N5O11P2, charge -3, SMILES NC1=NC2=C(N=CN2[C@@H]2O[C@H](COP(=O)([O-])OP(=O)([O-])[O-])[C@@H](O)[C@H]2O)C(=O)N1
- III3Fuc-nLc6Cer (MNXM13334; keggG:G00076)
- GDP-L-fucose (MNXM1106004; seedM:cpd00272), C16H23N5O15P2, charge -2, SMILES C[C@@H]1O[C@@H](OP(=O)([O-])OP(=O)([O-])OC[C@H]2O[C@@H](N3C=NC4=C3N=C(N)NC4=O)[C@H](O)[C@@H]2O)[C@@H](O)[C@H](O)[C@@H]1O
- nLc6Cer (MNXM4137; hmdb:HMDB0062507), C60H105N3O33, charge 0, SMILES CCCCCCCCCCCCCC=C[C@@H](O)[C@H](CO[C@@H]1O[C@H](CO)[C@@H](O[C@@H]2O[C@H](CO)[C@H](O)[C@H](O[C@@H]3O[C@H](CO)[C@@H](O[C@@H]4O[C@H](CO)[C@H](O)[C@H](O[C@@H]5O[C@H](CO)[C@@H](O[C@@H]6O[C@H](CO)[C@H](O)[C@H](O)[C@H]6O)[C@H](O)[C@H]5N=C(C)O)[C@H]4O)[C@H](O)[C@H]3N=C(C)O)[C@H]2O)[C@H](O)[C@H]1O)N=C(C)O

The same reaction in each source database:
- ModelSEED rxn39661: GDP-L-fucose + nLc6Cer = GDP + III3Fuc-nLc6Cer
